Cancer Stem Cells—The Insight into Non-Coding RNAs
Cancer Stem Cells—The Insight into Non-Coding RNAs. Rut Bryl, et al. Cells. 2022 Nov;11(22):3699. PMC9688207, F4

The Notch signaling pathway in cancer stem cells. Abbreviations: ADAM/TACE—a disintegrin and metalloproteinase/tumor necrosis factor-alpha converting enzyme; Co-A—co-activator; Co-R—co-repressor; CSCs—cancer stem cells; CSL—CBF1, Suppressor of Hairless, Lag-1; EMT—epithelial-to-mesenchymal transition; MAM—mastermind; NEC—Notch extracellular subunit.; NEXT—Notch extracellular truncation; NICD—Notch intracellular domain; NTM—Notch transmembrane subunit (Created with BioRender.com (accessed on 16 November 2022)).

Candidate Mus musculus genes, from OCR of the figure and alias matching: Cor, Csl, Notch1
